GSDMD: pathway-derived functional interactions
Reactome functional interaction network. Organism: Homo sapiens.

- GSDMD acts on [activation] CYCS, HMGB1, IL18, IL1B.
- GSDMD inhibits (-) and is acted on by [catalysis, inhibition] CASP1.
- GSDMD is acted on by [catalysis] CASP4, CASP5, ELANE.
- GSDMD is acted on by [expression control] STAT3.
- GSDMD is functionally linked, without direction, to [catalysis, inhibition, same reaction] CASP3.
- GSDMD is functionally linked, without direction, to [same reaction] BAK1, BAX, CHMP2A, CHMP2B, CHMP3, CHMP4A, CHMP4B, CHMP4C, CHMP6, CHMP7, GSDME.